Reaction: CO2 (MNXM13) + phenanthrene-3,4-diol (MNXM3080) = cis-3,4-Phenanthrenedihydrodiol-4-carboxylate (MNXM726685)
Not balanced or not checked.
Compounds:
- CO2 (MNXM13; chebi:16526), CO2, charge 0, SMILES O=C=O
- phenanthrene-3,4-diol (MNXM3080; chebi:16760), C14H10O2, charge 0, SMILES OC1=C(O)C2=C(C=CC3=CC=CC=C32)C=C1
- cis-3,4-Phenanthrenedihydrodiol-4-carboxylate (MNXM726685; chebi:81607), C15H12O4, charge 0, SMILES O=C(O)[C@]1(O)C2=C(C=CC3=C2C=CC=C3)C=C[C@H]1O

The same reaction in each source database:
- KEGG: cis-3,4-Phenanthrenedihydrodiol-4-carboxylate <=> Phenanthrene-3,4-diol + CO2
- ModelSEED: cis-3,4-Phenanthrenedihydrodiol-4-carboxylate = CO2 + H+ + Phenanthrene-3,4-diol

Names: R09166
EC numbers: 1.3.-.-
Source identifiers: KEGG R09166, ModelSEED rxn16028
MetaNetX MNXR112603
